Curated chemical-gene interactions, Comparative Toxicogenomics Database
Organism: Bos taurus

Interactions in context:
- ALPI protein results in increased chemical synthesis of the compound (PMID 1495895)
- GH protein results in decreased abundance of the compound (PMID 1748001)
- [LPO protein co-treated with Hydrogen Peroxide] affects the oxidation of the compound (PMID 16944280)

Compound: Estrone (MeSH D004970)
